Zinc
Sus scrofa, Comparative Toxicogenomics Database, MeSH D015032

Zinc results in increased expression of protein:
- BAX, BCL2, BCL2L1 (PMID 11781163)
- SLC30A1, SLC30A2 (PMID 18061429)
- IGF1 (PMID 15387849)

Zinc results in increased activity of protein:
- AMY2B, CPA1, PRSS1 (PMID 17093223)
- FBP1 (PMID 12595529)

Zinc results in increased expression of mRNA:
- PPARG (PMID 14519784)
- SLC30A1 (PMID 18061429)
- SLC39A10 (PMID 16804107)

Zinc results in decreased activity of protein:
- LTA4H (PMID 21670530)

Zinc affects the folding of protein:
- PSP-I (PMID 16819821)

Zinc results in decreased expression of mRNA:
- SLC39A10 (PMID 16804107)

Interactions in context:
- [Zinc binds to alpha-hydroxy-gamma-methylmercaptobutyric acid] inhibits the reaction [Diquat results in decreased expression of CAT mRNA] (PMID 32280687)
- [Zinc binds to alpha-hydroxy-gamma-methylmercaptobutyric acid] inhibits the reaction [Diquat results in decreased expression of GPX1 mRNA] (PMID 32280687)
- [Zinc binds to alpha-hydroxy-gamma-methylmercaptobutyric acid] inhibits the reaction [Diquat results in increased expression of IL1B mRNA] (PMID 32280687)
- [Zinc co-treated with 2,4-thiazolidinedione] inhibits the reaction [N,N,N',N'-tetrakis(2-pyridylmethyl)ethylenediamine promotes the reaction [TNF protein results in increased expression of IL6 mRNA]] (PMID 15226458)
- Zinc inhibits the reaction [N,N,N',N'-tetrakis(2-pyridylmethyl)ethylenediamine results in increased expression of IL6 protein] (PMID 14519784)
- MT3 protein binds to and affects the abundance of Zinc (PMID 12405537)
- [Zinc binds to alpha-hydroxy-gamma-methylmercaptobutyric acid] inhibits the reaction [Diquat results in decreased expression of NFE2L2 mRNA] (PMID 32280687)
- N,N,N',N'-tetrakis(2-pyridylmethyl)ethylenediamine inhibits the reaction [Zinc results in increased expression of and results in increased activity of PPARG protein] (PMID 14519784)
- N,N,N',N'-tetrakis(2-pyridylmethyl)ethylenediamine inhibits the reaction [Zinc results in increased expression of PPARG mRNA] (PMID 14519784)
- Zinc results in increased expression of and results in increased activity of PPARG protein (PMID 14519784)
- Zinc promotes the reaction [PSP-I protein binds to Heparin] (PMID 16819821)
- [Zinc binds to alpha-hydroxy-gamma-methylmercaptobutyric acid] inhibits the reaction [Diquat results in decreased expression of SOD1 mRNA] (PMID 32280687)
- [2,4-thiazolidinedione co-treated with Zinc] inhibits the reaction [N,N,N',N'-tetrakis(2-pyridylmethyl)ethylenediamine results in increased activity of TNF protein] (PMID 15226458)
- [ciprofibrate co-treated with Zinc] inhibits the reaction [N,N,N',N'-tetrakis(2-pyridylmethyl)ethylenediamine results in increased activity of TNF protein] (PMID 15226458)
- [Fenofibrate co-treated with Zinc] inhibits the reaction [N,N,N',N'-tetrakis(2-pyridylmethyl)ethylenediamine results in increased activity of TNF protein] (PMID 15226458)
- [Troglitazone co-treated with Zinc] inhibits the reaction [N,N,N',N'-tetrakis(2-pyridylmethyl)ethylenediamine results in increased activity of TNF protein] (PMID 15226458)
- [Zinc binds to alpha-hydroxy-gamma-methylmercaptobutyric acid] inhibits the reaction [Diquat results in increased expression of TNF mRNA] (PMID 32280687)
- [Zinc co-treated with 2,4-thiazolidinedione] inhibits the reaction [N,N,N',N'-tetrakis(2-pyridylmethyl)ethylenediamine promotes the reaction [TNF protein results in increased expression of VCAM1 mRNA]] (PMID 15226458)

Effects on cell and tissue processes:
- [Zinc binds to alpha-hydroxy-gamma-methylmercaptobutyric acid] inhibits the reaction [Diquat results in decreased cell redox homeostasis], in Serum (PMID 32280687)
- [Zinc binds to alpha-hydroxy-gamma-methylmercaptobutyric acid] inhibits the reaction [[Diquat results in decreased cell redox homeostasis] which results in decreased abundance of Antioxidants], in Serum (PMID 32280687)
- [Zinc binds to alpha-hydroxy-gamma-methylmercaptobutyric acid] which results in increased cell redox homeostasis, in Serum (PMID 32280687)
- [[Zinc binds to alpha-hydroxy-gamma-methylmercaptobutyric acid] which results in increased cell redox homeostasis] which results in increased abundance of Antioxidants, in Serum (PMID 32280687)
- [Zinc binds to alpha-hydroxy-gamma-methylmercaptobutyric acid] inhibits the reaction [Diquat results in increased negative regulation of glutathione peroxidase activity], in Serum (PMID 32280687)
- [Zinc binds to alpha-hydroxy-gamma-methylmercaptobutyric acid] which results in increased positive regulation of glutathione peroxidase activity, in Serum (PMID 32280687)
- [Zinc binds to alpha-hydroxy-gamma-methylmercaptobutyric acid] which results in increased positive regulation of I-kappaB kinase/NF-kappaB signaling, in Jejunum (PMID 32280687)
- [Zinc binds to alpha-hydroxy-gamma-methylmercaptobutyric acid] which results in increased positive regulation of I-kappaB kinase/NF-kappaB signaling, in Ileum (PMID 32280687)
- [Zinc binds to alpha-hydroxy-gamma-methylmercaptobutyric acid] which results in increased positive regulation of superoxide dismutase activity, in Serum (PMID 32280687)
